Possible Homo sapiens genes, matched automatically to the figure's text: PTS, SRI

Caption: Biosynthesis of tetrahydrofolate and tetrahydrobiopterin. (A) Steps and enzymes of the classical tetrahydrofolate synthesis pathway and the tetrahydrobiopterin synthesis pathway. The bypass reaction catalyzed by the P. falciparum PTPS paralog (PTPS-III type) is in red. Abbreviations: BH4, 5,6,7,8-tetrahydrobiopterin; DHF, 7,8-dihydrofolate; DHN, 7,8-dihydroneopterin; DHP, 7,8-dihydropteroate; Glu, glutamate; GTP, guanosine-5′-triphosphate; HMDHP, 6-hydroxymethyl-7,8-dihydropterin; -P, phosphate; -P2, pyrophosphate; -P3, triphosphate; pABA, p-aminobenzoate; P-ase, nonspecific phosphatase; PTP, 6-pyruvoyl-5,6,7,8-tetrahydropterin; PTPS, 6-pyruvoyl-5,6,7,8-tetrahydropterin synthase; SR, sepiapterin reductase; THF, 5,6,7,8-tetrahydrofolate; THF-Glun, tetrahydrofolate polyglutamates. (B) Reaction mediated by FolB (dihydroneopterin aldolase). (C) Reaction mediated by PTPS (classical PTPS-II type).
Paper: 6-Pyruvoyltetrahydropterin Synthase Paralogs Replace the Folate Synthesis Enzyme Dihydroneopterin Aldolase in Diverse Bacteria  . Anne Pribat, et al. J Bacteriol. 2009 Jul;191(13):4158-4165. PMC2698474, F1
Pathway figure: Biosynthesis of tetrahydrofolate and tetrahydrobiopterin
